Inosine (cpd00246) in ModelSEED biochemistry

formula C10H12N4O5, charge 0, mass 268.0; SMILES O=c1[nH]cnc2c1ncn2[C@@H]1O[C@H](CO)[C@@H](O)[C@H]1O; InChIKey UGQMRVRMYYASKQ-KQYNXXCUSA-N

Synonyms: (2R,3S,4R,5R)-2-(hydroxymethyl)-5-(6-hydroxy-9H-purin-9-yl)tetrahydrofuran-3,4-diol; 9-(beta-D-ribofuranosyl)-9H-purin-6-ol; 9-beta-D-ribofuranosyl-9H-purin-6-ol; 9-beta-D-ribofuranosylhypoxanthine; Inosin; hypoxanthine D-riboside; hypoxanthine riboside; hypoxanthine-ribose

KEGG C00294; MetaCyc INOSINE; ChEBI 17596; BiGG ins

Formed in:
- H2O + IMP <=> Phosphate + Inosine (rxn00831, EC 3.1.3.5, 3.1.3.99)
- H2O + H+ + Adenosine => NH3 + Inosine (rxn01137, EC 3.5.4.4)
- H+ [outside] + Inosine [outside] <=> H+ [inside] + Inosine [inside] (rxn05316)
- Inosine [inside] <=> Inosine [outside] (rxn08754)
- H+ [outside] + Inosine [third compartment] <=> H+ [inside] + Inosine [inside] (rxn12445)
- H+ [outside] + Inosine [inside] <=> H+ [inside] + Inosine [outside] (rxn28604)
- Futalosine => Phosphoenolpyruvate + Chorismate + Inosine (rxn50139)
- H2O + S-Inosyl-L-homocysteine <=> Homocysteine + Inosine (rxn54739)
- Inosine [outside] + 2 Na+ [outside] <=> Inosine [inside] + 2 Na+ [inside] (rxn56813)
- Inosine [outside] + Na+ [outside] <=> Inosine [inside] + Na+ [inside] (rxn56816)
Consumed in:
- O2 + 2 Inosine => 2 H2O + 2 5'-Oxoinosine (rxn00042, EC 1.1.3.28)
- ATP + Inosine <=> ADP + H+ + IMP (rxn00835, EC 2.7.1.73)
- H2O + Inosine <=> D-Ribose + HYXN (rxn01299, EC 3.2.2.1, 3.2.2.2)
- Phosphate + Inosine <=> HYXN + Ribose 1-phosphate (rxn01358, EC 2.4.2.1, 2.4.2.15)
- O2 + Inosine => H2O + H+ + 9-Riburonosylhypoxanthine (rxn04054, EC 1.1.3.28)
- H2O + Inosine => HYXN + beta-D-Ribofuranose (rxn15248, EC 3.2.2.1, 3.2.2.2)
- H2O + Inosine => HYXN + RIBOSE (rxn19932, EC 3.2.2.2)
- Chorismate + Inosine + UNKNOWN <=> Futalosine (rxn20983)
- H2O + Inosine => HYXN + Ribose (rxn30713)
- Inosine + dIMP <=> IMP + Deoxyinosine (rxn56739)
- Inosine + dGMP <=> IMP + Deoxyguanosine (rxn56741)
- GMP + Inosine <=> IMP + Guanosine (rxn56742)
- UMP + Inosine <=> IMP + Uridine (rxn56743)
- CMP + Inosine <=> IMP + Cytidine (rxn56744)
- AMP + Inosine <=> IMP + Adenosine (rxn56745)
- Guanine + Inosine <=> HYXN + Guanosine (rxn57065)
- Adenine + Inosine <=> Adenosine + HYXN (rxn59863)
- Inosine + XAN => Xanthosine (rxn60633)